Candidate Homo sapiens genes, from OCR of the figure and alias matching: MYD88, MT-CO2, MTOR, PFKFB3, G6PD, TKT, TALDO1, CAD

Caption: Microglial metabolism shifts from OXPHOX to glycolysis in the inflammatory state. Microglia can recognize PAMPs (e.g., LPS) and DAMPs (e.g., ATP) as well as various cellular inflammatory factors. Some inflammatory stimuli, including LPS, ATP, INF-γ, and BAFF, can cause enhanced glycolysis in microglia, promoting the transcription of inflammatory genes, which are mainly dependent on the activation of mTOR. Additionally, HIF-1α can promote glycolysis by upregulating the expression of key enzymes of glycolysis. LPS can upregulate the level of mitochondrial itaconate and inhibit SDH/complex II, leading to disruption of the TCA cycle and electron transport chain, which together inhibit mitochondrial OXPHOX. LPS can also upregulate COX-2 and promote the production of PGE2, which can act on EP2 to promote G6PD expression, enhance PPP, and increase NADPH production. EP2 can promote iNOS to produce NO and NOX2, which further generate free radicals. NO can inhibit complex IV of the mitochondrial electron transport chain, and free radicals can act on neighboring neurons and cause neuronal damage. When 2-DG, 3-BPA is used to inhibit HK2 or GLUT1 is silenced to inhibit glycolysis in microglia, the level of fructose 1,6-bisphosphate decreases, the AMP/ATP ratio increases, and the inhibition of AMPK is diminished, leading to AMPK inhibition of the mTOR signaling pathway and suppression of inflammatory gene transcription
Paper: Metabolic Reprogramming of Microglia in Sepsis-Associated Encephalopathy: Insights from Neuroinflammation. Shenjia Gao, et al. Curr Neuropharmacol. 2023 Jul 10;21(9). PMC10514522, F2
Pathway figure: Microglial metabolism shifts from OXPHOX to glycolysis in the inflammatory state
